acetylleucyl-leucyl-norleucinal
Mus musculus, Comparative Toxicogenomics Database, MeSH C063261

Acetylleucyl-leucyl-norleucinal results in increased phosphorylation of protein:
- Jun, Mapk8 (PMID 15618349)

Acetylleucyl-leucyl-norleucinal results in increased activity of protein:
- Casp3 (PMID 15618349)

Acetylleucyl-leucyl-norleucinal results in decreased secretion of protein:
- Ins1 (PMID 15618349)

Acetylleucyl-leucyl-norleucinal results in increased expression of protein:
- Mapk8ip1 (PMID 15618349)

Interactions in context:
- acetylleucyl-leucyl-norleucinal inhibits the reaction [Tetrachlorodibenzodioxin results in increased activity of AHR protein] (PMID 15364539)
- acetylleucyl-leucyl-norleucinal inhibits the reaction [Acetaminophen results in increased expression of CAPN1 protein] (PMID 35713544)
- acetylleucyl-leucyl-norleucinal inhibits the reaction [Acrylamide results in increased expression of CAPN1 protein] (PMID 37353096)
- acetylleucyl-leucyl-norleucinal inhibits the reaction [Acetaminophen results in increased expression of CAPN2 protein] (PMID 35713544)
- acetylleucyl-leucyl-norleucinal inhibits the reaction [Cadmium results in increased cleavage of CASP3 protein] (PMID 29111403)
- acetylleucyl-leucyl-norleucinal inhibits the reaction [ferric ammonium citrate results in increased cleavage of CASP3 protein] (PMID 27481217)
- acetylleucyl-leucyl-norleucinal inhibits the reaction [Cadmium results in increased cleavage of CASP8 protein] (PMID 29111403)
- acetylleucyl-leucyl-norleucinal inhibits the reaction [Acetaminophen results in increased cleavage of CAST protein] (PMID 35713544)
- acetylleucyl-leucyl-norleucinal affects the reaction [Acetaminophen affects the phosphorylation of DNM1L protein] (PMID 35713544)
- acetylleucyl-leucyl-norleucinal inhibits the reaction [Acetaminophen results in increased expression of and results in increased cleavage of DNM1L protein] (PMID 35713544)
- acetylleucyl-leucyl-norleucinal inhibits the reaction [ferric ammonium citrate results in decreased phosphorylation of DNM1L protein] (PMID 27481217)
- acetylleucyl-leucyl-norleucinal inhibits the reaction [Acetaminophen results in increased activity of GPT protein] (PMID 35713544)
- acetylleucyl-leucyl-norleucinal inhibits the reaction [Acrylamide results in decreased expression of HSPA9 protein] (PMID 37353096)
- acetylleucyl-leucyl-norleucinal inhibits the reaction [Acrylamide results in decreased expression of ITPR3 protein] (PMID 37353096)
- acetylleucyl-leucyl-norleucinal inhibits the reaction [Acetaminophen results in decreased expression of and results in increased cleavage of MFN2 protein] (PMID 35713544)
- acetylleucyl-leucyl-norleucinal inhibits the reaction [Cadmium results in increased cleavage of PARP1 protein] (PMID 29111403)
- acetylleucyl-leucyl-norleucinal inhibits the reaction [Acetaminophen results in increased cleavage of PPP3CA protein] (PMID 35713544)

Effects on cell and tissue processes:
- acetylleucyl-leucyl-norleucinal inhibits the reaction [ferric ammonium citrate results in increased activation of cysteine-type endopeptidase activity], in Hippocampus, Neurons, Cell Line (PMID 27481217)
- acetylleucyl-leucyl-norleucinal inhibits the reaction [Cadmium results in increased apoptotic process], in RAW 264.7 Cells (PMID 29111403)
- acetylleucyl-leucyl-norleucinal inhibits the reaction [Acrylamide results in decreased axon extension], in Neurons, Cell Line (PMID 37353096)
- acetylleucyl-leucyl-norleucinal inhibits the reaction [Acetaminophen results in increased calcium-dependent cysteine-type endopeptidase activity], in Liver (PMID 35713544)
- acetylleucyl-leucyl-norleucinal inhibits the reaction [Cadmium results in decreased cell population proliferation], in RAW 264.7 Cells (PMID 29111403)
- acetylleucyl-leucyl-norleucinal inhibits the reaction [Acetaminophen results in increased L-aspartate:2-oxoglutarate aminotransferase activity], in Serum (PMID 35713544)
- acetylleucyl-leucyl-norleucinal inhibits the reaction [ferric ammonium citrate results in increased mitochondrial fragmentation involved in apoptotic process], in Hippocampus, Neurons, Cell Line (PMID 27481217)
- acetylleucyl-leucyl-norleucinal inhibits the reaction [Acetaminophen results in decreased mitochondrion organization], in Liver, Mitochondria (PMID 35713544)
- acetylleucyl-leucyl-norleucinal inhibits the reaction [Acetaminophen results in increased necrotic cell death], in Liver (PMID 35713544)
- acetylleucyl-leucyl-norleucinal inhibits the reaction [ferric ammonium citrate results in increased positive regulation of neuron apoptotic process], in Hippocampus, Neurons, Cell Line (PMID 27481217)
- acetylleucyl-leucyl-norleucinal inhibits the reaction [ferric ammonium citrate results in increased positive regulation of phosphoprotein phosphatase activity], in Hippocampus, Neurons, Cell Line (PMID 27481217)
